ACVR1B (Homo sapiens): relations recorded in Comparative Toxicogenomics Database
Pathway Commons computed the links between genes from records about chemicals. Many just mean that two genes share a chemical or a treatment in the cited papers.

ACVR1B has its state changed by FKBP1A [PMID 16720724].
ACVR1B is affected by 17alpha-ethynylestradiol [PMID 18936297]; Arsenic [PMID 24675094]; CGP 52608 [PMID 28238834]; amiodarone [PMID 19774075]; arsenite(3-) [PMID 23974009]; benzo[a]pyrene [PMID 27901495]; cadmium atom [PMID 35301059]; camptothecin [PMID 30720231]; carbamazepine [PMID 24752500]; diclofenac [PMID 24752500]; ethanol [PMID 23378141]; leflunomide [PMID 28988120]; nickel sulfate [PMID 18651567]; paracetamol [PMID 21420995, 33387578]; tacrolimus hydrate [PMID 16720724]; urethane [PMID 28818685]; valproic acid [PMID 25979313]; vorinostat [PMID 27188386].
ACVR1B is in a complex with FKBP1A; RORA; SMAD7 [PMID 11057902]; SMURF1.